# chondro-4-sulfatase
EC 3.1.6.9
Class: Hydrolases > Acting on ester bonds > Sulfuric-ester hydrolases
Systematic name: 4-deoxy-beta-D-gluc-4-enuronosyl-(1->3)-N-acetyl-D-galactosamine-4-sulfate 4-sulfohydrolase
Also called: chondroitin-4-sulfatase; 4-deoxy-beta-D-gluc-4-enuronosyl-(1,3)-N-acetyl-D-galactosamine-4-sulfate 4-sulfohydrolase

[Reaction]
- 4-deoxy-beta-D-gluc-4-enuronosyl-(1->3)-N-acetyl-D-galactosamine 4-sulfate + H2O = 4-deoxy-beta-D-gluc-4-enuronosyl-(1->3)-N-acetyl-D-galactosamine + sulfate

[Reactions in KEGG]
- 4-Deoxy-beta-D-gluc-4-enuronosyl-(1,3)-N-acetyl-D-galactosamine 4-sulfate + H2O <=> 4-Deoxy-beta-D-gluc-4-enuronosyl-(1,3)-N-acetyl-D-galactosamine + Sulfate (R03517)

[Substrates]
- 4-deoxy-beta-D-gluc-4-enuronosyl-(1,3)-N-acetyl-D-galactosamine 4-sulfate; H2O

[Products]
- 4-deoxy-beta-D-gluc-4-enuronosyl-(1,3)-N-acetyl-D-galactosamine; sulfate

[Comment]
- Also acts on the saturated analogue but not on higher oligosaccharides, nor any 6-sulfates.

[History]
- EC 3.1.6.9 created 1972

[References]
- Held E and Buddecke E. [Studies on the chemistry of the arterial wall, XI. Demonstration, purification and properties of a chondroitin-4-sulfatase from bovine aorta] Hoppe Seylers Z Physiol Chem 348:1047-60 (1967) PMID:5595107
- Roy AB. Sulphatases, lysosomes and disease. Aust J Exp Biol Med Sci 54:111-35 (1976) PMID:13772
- Yamagata T et al. Purification and properties of bacterial chondroitinases and chondrosulfatases. J Biol Chem 243:1523-35 (1968) PMID:5647268
